gypenoside LXXV
organism not stated, Comparative Toxicogenomics Database, MeSH C000719168

Interactions in context:
- gypenoside LXXV binds to and results in increased activity of PPARG protein (PMID 36325883)
